PDE6D: innate immunity interactions
Curated in InnateDB. Organism: Homo sapiens.

- ARL2 interacts with PDE6D (physical association). two hybrid, PMID 21516116; two hybrid, PMID 25416956
- PDE6D physically interacts with Arl2 (physical interaction). x-ray crystallography, PMID 11980706; two hybrid, PMID 11980706; molecular sieving, PMID 23559067
- PDE6D physically interacts with Arl3 (physical interaction). two hybrid, PMID 11980706; two hybrid, PMID 10518933; molecular sieving, PMID 23559067
- PDE6D physically interacts with HRAS (physical interaction). two hybrid, PMID 11980706; two hybrid, PMID 11786539
- RAP1A physically interacts with PDE6D (physical interaction). two hybrid, PMID 11980706; two hybrid, PMID 11786539
- RND1 physically interacts with PDE6D (physical interaction). two hybrid, PMID 11980706; two hybrid, PMID 11786539